Tle3 (MGI:MGI:104634)
Organism: Mus musculus
Type: Gene Ontology causal activity model

Annotated activities:
- Tle3 has protein binding; input Nkx2-2 [PMID 17202186]